Organism: Saccharomyces cerevisiae S288C
Source: YHTP2008, clusters from affinity purification and mass spectrometry

Subunits:
- OST1
- STT3

Related known complex: Oligosaccharyltransferase complex

Complex: High-throughput cluster 238